# Anti-inflammatory drug, oxicams
KEGG drug group DG01910

[Class]
Anti-inflammatory
DG01504  Nonsteroidal anti-inflammatory drug (NSAID)

[Members]
Piroxicam
D00127  Piroxicam (JP19/USP/INN)  <US>
D05511  Piroxicam betadex (USAN)
D05512  Piroxicam cinnamate (USAN)
D05513  Piroxicam olamine (USAN)
D01767  Tenoxicam (JAN/USAN/INN)
D07267  Droxicam (INN)
D01866  Lornoxicam (JP19/USAN/INN)  <JP>
D00969  Meloxicam (JAN/USP/INN)  <JP/US>
D01397  Ampiroxicam (JP19/INN)
D04003  Enolicam sodium (USAN)
D04639  Isoxicam (USAN/INN)
D05937  Sudoxicam (USAN/INN)
D06082  Tesicam (USAN)
